LINC00900 (Homo sapiens): relations recorded in Comparative Toxicogenomics Database
Pathway Commons computed the links between genes from records about chemicals. Many just mean that two genes share a chemical or a treatment in the cited papers.

LINC00900 has its expression controlled by NOG [PMID 27188386].
LINC00900 is affected by S-(1,2-dichlorovinyl)-L-cysteine [PMID 35811015]; avobenzone [PMID 31016361]; dorsomorphin [PMID 27188386]; lipopolysaccharide [PMID 35811015]; methotrexate [PMID 24449571]; nickel atom [PMID 24768652, 25583101]; permethrin [PMID 37047231]; valproic acid [PMID 25979313, 26272509, 27188386].